WD repeat-containing protein 53
KEGG ortholog K24748
Symbol: WDR53

[Functional classification]
  KEGG Orthology (KO) > Brite Hierarchies > Protein families: signaling and cellular processes > Domain-containing proteins not elsewhere classified
  Domain-containing proteins not elsewhere classified > Other domain-containing proteins > WD40 repeat (WDR) domain-containing proteins

[Genes in model organisms]
  Homo sapiens (human): WDR53
  Mus musculus (house mouse): Wdr53
  Arabidopsis thaliana (thale cress): AT5G45760
  Rattus norvegicus (rat): Wdr53
  Danio rerio (zebrafish): wdr53
  Oryza sativa japonica (Japanese rice): 4327083

[References]
  Higa LA et al. CUL4-DDB1 ubiquitin ligase interacts with multiple WD40-repeat proteins and regulates histone methylation. Nat Cell Biol 8:1277-83 (2006) PMID:17041588
